Biosynthesis of NAD(P)

Organism: Bacillus subtilis 168
Source: SubtiWiki functional category

Genes and their functions:
- nadA (BSU_27850): NAD biosynthesis
   product: quinolinate synthetase
   EC: 2.5.1.72
   reaction: ATP + L-threonyl-[protein] => ADP + H+ + O-phospho-L-threonyl-[protein] (according to UniProt)
   cofactors: Fe-S cluster [PMID 18959769]
- nadB (BSU_27870): NAD biosynthesis
   product: L-aspartate oxidase
   EC: 1.4.3.16
   reaction: L-aspartate + O2 => H2O2 + iminosuccinate (according to UniProt)
   cofactors: FAD (according to UniProt)
   modification: phosphorylated on Arg-104 [PMID 22517742]
- nadC (BSU_27860): NAD biosynthesis
   product: nicotinate-nucleotide diphosphorylase (carboxylating)
   EC: 2.4.2.19
   reaction: CO2 + diphosphate + nicotinate β-D-ribonucleotide => 5-phospho-α-D-ribose 1-diphosphate + 2 H+ + quinolinate (according to UniProt)
   localization: cytoplasm (according to Swiss-Prot)
- nadD (BSU_25640): NAD biosynthesis
   product: nicotinamide-nucleotide adenylyltransferase
   EC: 2.7.7.18
   reaction: ATP + H+ + nicotinate β-D-ribonucleotide => deamido-NAD+ + diphosphate (according to UniProt)
   essential: yes
- nadE (BSU_03130): NAD biosynthesis
   product: NH3-dependent NAD+ synthetase
   EC: 6.3.1.5
   reaction: ATP + deamido-NAD+ + NH4+ => AMP + diphosphate + H+ + NAD+ (according to UniProt)
   essential: yes
- nadF (BSU_11610): generation of NADP from NAD
   product: inorganic polyphosphate/ATP-NAD kinase
   EC: 2.7.1.23
   reaction: ATP + NAD+ => ADP + H+ + NADP+ (according to UniProt)
   effectors: allosterically activated by quinolinic acid
   localization: cytoplasm (according to Swiss-Prot)
   essential: yes
- nadR (BSU_27890): regulation of NAD biosynthesis
   product: transcriptional repressor
- niaP (BSU_02950): uptake of niacin
   product: nicotinate transporter
   localization: cell membrane [PMID 18763711]
- nifS (BSU_27880): NAD biosynthesis
   product: cysteine desulfurase
   EC: 2.8.1.7
   reaction: [sulfur carrier]-H + L-cysteine => [sulfur carrier]-SH + L-alanine (according to UniProt)
   cofactors: pyridoxalphosphate [PMID 25447671]
   effectors: apo-nadA enhances the turnover rate of nifS [PMID 41066930]
   localization: cytoplasm (according to Swiss-Prot)
- pncA (BSU_31760): NAD salvage
   product: nicotinamidase
   reaction: deamination of nicotinamide to nicotinic acid [PMID 30107912]
- pncB (BSU_31750): NAD salvage and biosynthesis
   product: nicotinamide phosphoribosyltransferase
   EC: 2.4.2.11
   reaction: 5-phospho-α-D-ribose 1-diphosphate + ATP + H2O + nicotinamide => nicotinamide mononucleotide + ADP + diphosphate + phosphate paper; 5-phospho-α-D-ribose 1-diphosphate + ATP + H2O + nicotinate => ADP + diphosphate + nicotinate β-D-ribonucleotide + phosphate (according to UniProt)
   essential: yes
- ytdI (BSU_29540): generation of NADP from NAD
   product: inorganic polyphosphate/ATP-NAD kinase
   EC: 2.7.1.23
   reaction: ATP + NAD+ => ADP + H+ + NADP+ (according to UniProt)
   localization: cytoplasm (according to Swiss-Prot)

Parent categories: Metabolism > Additional metabolic pathways > Biosynthesis of cofactors
